Organism: Mus musculus

Ligands in cell-cell communication lists:
- Igfl3: listed by Baccin 2020, Cain 2020, CellChatDB v2, LIANA mouse consensus; IGF signalling; secreted signaling; secreted ligand; curators' verdict: not expressed; PMID 21454693

Receptor: Igflr1
Protein name: IGF-like family receptor 1